# Polymyxin B sulfate and bacitracin zinc
KEGG drug D11097
Also called: Polycin (TN)

Properties:
Component: Polymyxin B sulfate, Bacitracin zinc

Efficacy:
Anti-infective

Diseases:
Bacterial conjunctivitis
Blepharitis

Products:
BACITRACIN ZINC AND POLYMYXIN B SULFATE (A-S Medication Solutions)

Comment:
Product: D11097<US>

Cross-references:
CAS: 118933-13-4
PubChem: 405226450
